Subunit: STK10
Organism: Homo sapiens

Complexes listed under this subunit:
- STK10 x2 [PDB; PDB:5ajq, PDB:4aot, PDB:4equ, PDB:5owq, PDB:6eim, PDB:6hxf, PDB:4use, PDB:4usd]